EC 5.3.99.4, prostaglandin-I synthase (SABIO-RK enzyme)
Other names: (5Z,13E)-(15S)-9alpha,11alpha-epidioxy-15-hydroxyprosta-5,13-dienoate 6-isomerase; prostacyclin synthase; prostacycline synthetase; prostagladin I2 synthetase; PGI2 synthase; PGI2 synthetase
Class: Isomerases > Intramolecular oxidoreductases > Other intramolecular oxidoreductases

Reactions measured:
- Prostaglandin H2 <-> Prostaglandin I2
- Prostaglandin H1 <-> Malondialdehyde + 12-Hydroxy-8,10-heptadecadienoic acid
- Prostaglandin H2 <-> Prostaglandin D2
- Carbon monoxide + reduced PGIS <-> Enzyme-ligand complex
- 10-Hydroperoxyoctadeca-8,12-dienoic acid <-> Unknown + 10-Oxodec-8-enoic acid
- Imidazole + PGIS <-> Enzyme-ligand complex
- PGIS + 4-Phenylimidazole <-> Enzyme-ligand complex
- 1-Phenylimidazole + PGIS <-> Enzyme-ligand complex
- PGIS + 1-Benzylimidazole <-> Enzyme-ligand complex
- Clotrimazole + PGIS <-> Enzyme-ligand complex
- Minoxidil + PGIS <-> Enzyme-ligand complex
- Prostaglandin H2 + PGIS <-> Enzyme-ligand complex
- PGIS + Sodium cyanide <-> Enzyme-ligand complex
- Pyridine + PGIS <-> Enzyme-ligand complex